monoethylglycinexylidide
Homo sapiens, Comparative Toxicogenomics Database, MeSH C001173

Interactions in context:
- CYP3A4 protein affects the chemical synthesis of monoethylglycinexylidide (PMID 15887009)
